MetaCyc pathway: salicylate degradation III

1 reaction in ModelSEED biochemistry, ordered through shared intermediates.

1. rxn16381 | salicylate carboxy-lyase | H+ + SALC => CO2 + Phenol | EC 4.1.1.91

Classes: Salicylate Degradation; Aromatic Compound Degradation; Degradation/Utilization/Assimilation